FOXJ1 Protein, Decreased leads to Motile Cilia Number/Length, Decreased
Key event relationship 2447, AOP-Wiki
Upstream event: FOXJ1 Protein, Decreased
Downstream event: Motile Cilia Number/Length, Decreased

Taxa (evidence): Homo sapiens (moderate), Xenopus laevis, Mus musculus, Schmidtea mediterranea, Danio rerio
Life stages: All life stages
Sex: Mixed

Part of:
- Oxidative Stress Leading to Decreased Lung Function via Decreased FOXJ1 (AOP 425)

Description:
Forkhead box J1 (FOXJ1) is a master regulator of motile ciliogenesis which is necessary and also sufficient to program cells to grow functional motile cilia (Vij et al., 2012; Zhou and Roy, 2015). Studies in different model organisms have shown that the loss of FOXJ1 results in a loss of motile cilia (Brody et al., 2000; Chenet al., 1998; Stubbs et al., 2008; Vij et al., 2012).

Weight of evidence:
Homozygous null mutation of Foxj1 results in complete absence of cilia in mouse respiratory epithelium (Chen et al., 1998; Brody et al., 2000). In a previous study, wild-type mice had approximately 20% heavily ciliated cells in the proximal pulmonary epithelium, while explanted Foxj1-/- mouse trachea had no ciliated cells (Gomperts et al., 2004). Loss of FOXJ1 orthologs FoxJ1–4 in flatworm Schmidtea mediterranea results in loss of ciliation of the ventral epithelium which closely resembles the human airway epithelium (Rompolas et al., 2009; Vij et al., 2012). Loss of Foxj1 activity in Xenopus and zebrafish—through antisense morpholino oligonucleotides—reduces cilia formation, while, conversely, ectopic Foxj1 overexpression results in formation of multiple motile cilia (Stubbs et al., 2008; Yu et al., 2008). There is a strong correlation between FOXJ1 and expression of the FOXJ1 ciliogenesis program genes in zebrafish, Xenopus and mouse cells (Abedalthagafi et al., 2016).
Treatment with cigarette smoke extract downregulates FOXJ1 mRNA and protein expression, which is accompanied by a reduction in cilia length and number in human bronchial epithelial cells in vitro (Milara et al., 2012; Brekman et al., 2014). This can be prevented by overexpression of FOXJ1 (Brekman et al., 2014) or treatment with roflumilast N-oxide, which reduces intracellular free radical levels and increases FOXJ1 mRNA and protein expression (Milara et al., 2012).

Biological plausibility:
The requirement of FOXJ1 for cells to grow functional motile cilia was demonstrated in 1998 in a mouse model study where targeted disruption of FOXJ1 resulted in the absence of motile cilia in the respiratory epithelium, oviduct, haploid sperm, and choroid plexus (Chen et al., 1998). Subsequently, many research groups consistently showed FOXJ1 requirement for cilia growth in various model organisms (Brody et al., 2000; Gomperts et al., 2007; Stubbs et al., 2008; Vij et al., 2012; Yu et al., 2008). In addition, overexpression of FOXJ1 in ectopic locations prompted cilia growth (Stubbs et al., 2008; Yu et al., 2008), and FOXJ1 overexpression could rescue cigarette smoke extract-caused cilia growth suppression in human airway epithelium (Brekman et al., 2014). The causal association of FOXJ1 to ciliogenesis gene expression program was computationally reinforced (Abedalthagafi et al., 2016). Taken together, the empirical support for this KER based on the research in the motile ciliogenesis field implies a high (strong) confidence for the biological plausibility of the linkage.

Empirical evidence:
Two research groups independently showed that homozygous null mutation of Foxj1 causes complete absence of cilia in the respiratory airways of mice (Brody et al., 2000; Chen et al., 1998).
Loss of Foxj1a activity in zebrafish (antisense morpholino oligonucleotides designed to block Foxj1a protein translation) compromises formation of motile cilia (Yu et al., 2008). In the same study, Foxj1a ectopic expression in the neural tube (through hyperactivation of the hedgehog pathway using dominant negative PKA) triggered motile cilia development (Yu et al., 2008).
In Xenopus, FoxJ1 morpholino oligo treatments dose-dependently reduced cilia formation, and FoxJ1 overexpression in ectopic locations was sufficient to drive multiciliogenesis (Stubbs et al., 2008). In addition, authors also used a zebrafish model where FOXJ1 morpholino resulted in cilia number and length reduction (Stubbs et al., 2008).
The closest ortholog of mammalian FOXJ1 in the flatworm Schmidtea mediterranea is FoxJ1-4 which is expressed in the motile ciliated cells of the ventral epithelium. Flatworm ventral epithelium closely resembles the mammalian airway epithelium (Rompolas et al., 2009; Vij et al., 2012). S. mediterranea deficient for foxJ1-4 (RNAi) lost the ciliation of the ventral epithelium (Vij et al., 2012).
Abedalthagafi et al. defined the genes that comprise the FOXJ1 ciliogenesis program using public mRNA expression profiling data from Xenopus, zebrafish and mouse cells. A strong correlation of FOXJ1 expression and the expression of the FOXJ1 ciliogenesis program was confirmed (Abedalthagafi et al., 2016).
Cigarette smoke extract (CSE) down-regulated FOXJ1 mRNA and protein levels and cilia length in differentiating human airway basal cells in air–liquid interface (ALI) cultures, while lentivirus-mediated FOXJ1 expression prevented CSE-elicited cilia growth suppression (Brekman et al., 2014).
Wild-type mouse tracheas cultured at air-liquid interface demonstrated nearly 20% of the proximal pulmonary epithelial cells to be ciliated with abundant cilia on each cell. In explanted Foxj1-/- tracheas no ciliated epithelial cells were observed (Gomperts et al., 2004).
Exposure of differentiated human bronchial epithelial cells to CSE decreased FOXJ1 expression alongside with reduction of the average number of cells with cilia motility. Roflumilast N-oxide (which reduced intracellular reactive oxygen species levels) prevented the CSE-elicited decrease in the expression levels of Foxj1 mRNA and protein. Concurrently, roflumilast N-oxide partly prevented the loss in cells with cilia motility (Milara et al., 2012).
FOXJ1 overexpression increased the percentage of ciliated cells in mouse trachea organ culture 1.51-fold (Johnson et al., 2018).

Uncertainties and inconsistencies:
Foxj1 overexpression failed to promote ciliogenesis in mouse polarized epithelial cell lines and primary cultured alveolar epithelial cells (You et al., 2004). Also, the overexpression of Foxj1 in wild-type airway epithelial cells did not enhance the total number of ciliated cells. However, delivery of Foxj1 to null cells resulted in cilia formation (You et al., 2004).

Known modulating factors:
Regulatory factor X3 (RFX3) is a transcriptional co-activator of FOXJ1 (Didon et al., 2013) and is involved in motile cilia biogenesis (El Zein et al., 2009). Fluctuations in RFX3 levels can modulate the outcome that the upstream KE has on the downstream KE.

Quantitative understanding:
There is ample empirical evidence of FOXJ1 requirement for motile cilia formation, where complete removal of FOXJ1 results in cilia loss, and different levels of FOXJ1 downregulation result in proportional reduction in cilia number and length. Accordingly, FOXJ1 overexpression leads to higher cilia numbers. Based on these data of strong causality between upstream and downstream KEs, we judge our quantitative understanding to be high.

Response-response relationship:
Complete removal of FOXJ1 by means of homologous recombination in mouse embryonic stem cells resulted in absence of cilia in mouse airways (as well as in other typically multiciliated tissues such as oviduct, haploid sperm, choroid plexus and epithelial cells of the brain but not in embryonic node) (Brody et al., 2000; Chen J. et al., 1998).
Newly fertilized zebrafish eggs were injected with antisense morpholino oligonucleotides designed to block Foxj1a protein translation. Motile cilia numbers were severely reduced in Kupffer’s vesicle (KV), the ﬂoor plate and pronephric ducts 14 and 24 hpf (Yu et al., 2008).
Downregulation of Xenopus FoxJ1 produced a dose-dependent defect in skin cilia formation. When 20 ng or 40 ng morpholino oligonucleotides were injected, cilia formed, but were reduced in number and shortened in length. After injection of 75 ng morpholino oligos, most cilia were lost. Cilia length decreased from ~11 microns to 4 microns (Stubbs et al., 2008). Morpholino oligo knockdown of zebrafish FoxJ1 caused a two-fold decrease in the number of KV cilia and a 3.5-fold decrease in the average length of KV cilia (Stubbs et al., 2008).
RNAi against Schmidtea mediterranea foxJ1-4 substantially reduced the expression levels of foxJ1-4 which lead to almost complete loss of motile cilia (Vij et al., 2012).
In the presence of CSE, in FOXJ1 overexpressing human airway epithelial cells the average cilia length was significantly higher (5.2 μm) than in lentivirus-control–infected cells (4.1 μm) (Brekman et al., 2014). CSE was obtained from one Marlboro Red commercial cigarette bubbled in 12.5 ml of differentiation medium that was then 0.2 mm pore filtered. The absorbance was measured at 320 nm on a spectrophotometer and the optical density of 1 was defined as 100%. Homozygous FOXJ1 mutant mice were obtained by mating foxj1+/- male and female animals. The explanted trachea of the foxj1-/- mice harbors no motile cilia in contrast to wild-type trachea (Gomperts et al., 2004).
Exposure of differentiated human bronchial epithelial cells to 10% CSE decreased FOXJ1 expression by about 40% at 24 h and 70% at 72 h exposure. The smoke of one 2R4F research cigarette was bubbled into a flask containing 25 mL of pre-warmed (37°C) differentiation medium using a respiratory pump model (Harvard Apparatus Rodent Respirator 680, Harvard Apparatus, Holliston, MA, USA) that generates three puffs min−1; 35 mL per each puff of 2 s duration with a volume of 0.5 cm above the filter. The CS solution was filtered (0.22 µm pore size) to remove particles and the tar phase. The resulting sterile solution was defined as 100% CSE and used within 30 min of preparation. Exposure to CSE concentration- and time-dependently reduced the average number of cells with cilia motility, which was significant after 3 days of incubation with CSE at 2.5% (about 30% inhibition), and reached a maximum of about 75% inhibition versus control after 7 days of incubation with CSE at 10% (Milara et al., 2012). Roflumilast N-oxide at 2 nM or 1 µM concentration-dependently prevented the decrease in the expression levels of Foxj1 mRNA and protein following 3 days of exposure of differentiated bronchial epithelial cells to CSE at 10%. Concurrently, roflumilast N-oxide partly prevented the loss in cells with cilia motility (Milara et al., 2012).
Electroporation using negative control (GFP-only) plasmid resulted in 45±1.4% (mean±s.e.m.) GFP+ ciliated cells in mouse trachea organ culture. FOXJ1 significantly increased the percentage of GFP+ ciliated cells to 68±3.6% (1.51-fold) (Johnson et al., 2018).

Time scale:
14- or 24-hr treatment with antisense morpholino oligonucleotides designed to block Foxj1a protein translation results in absence of motile cilia in zebrafish (Yu et al., 2008).
Xenopus embryos were injected with FOXJ1 morpholino oligos at two-cell stage (1.5 h of embryo life) and the embryos were analyzed at stage 26 (1 day, 5 h and 30 min of embryo life) for cilia phenotype (Stubbs et al., 2008).
Schmidtea mediterranea worms received three feedings of foxJ1-4 RNAi (2 days in between feeds) and were analyzed for cilia phenotype 14 days after the last feed. RNAi against Schmidtea mediterranea foxJ1-4 substantially reduced the expression levels of foxJ1-4 which lead to almost complete loss of motile cilia (Vij et al., 2012).
Exposure of differentiated human bronchial epithelial cells to CSE concentration- and time-dependently reduced the average number of cells with cilia motility, which was significant after 3 days of incubation with CSE at 2.5% (about 30% inhibition), and reached a maximum of about 75% inhibition versus control after 7 days of incubation with CSE at 10% (Milara et al., 2012).

Feedback loops:
Unknown

References:
- Abedalthagafi, M.S., Wu, M.P., Merrill, P.H., Du, Z., Woo, T., Sheu, S.H., et al. (2016). Decreased FOXJ1 expression and its ciliogenesis programme in aggressive ependymoma and choroid plexus tumours. J. Pathol. 238(4), 584-597.
- Brekman, A., Walters, M.S., Tilley, A.E., and Crystal, R.G. (2014). FOXJ1 prevents cilia growth inhibition by cigarette smoke in human airway epithelium in vitro. Am. J. Respir. Cell Mol. Biol. 51(5), 688-700.
- Brody, S.L., Yan, X.H., Wuerffel, M.K., Song, S.K., and Shapiro, S.D. (2000). Ciliogenesis and left-right axis defects in forkhead factor HFH-4-null mice. Am. J. Respir. Cell Mol. Biol. 23(1), 45-51.
- Chen, J., Knowles, H.J., Hebert, J.L., and Hackett, B.P. (1998). Mutation of the mouse hepatocyte nuclear factor/forkhead homologue 4 gene results in an absence of cilia and random left-right asymmetry. J. Clin. Investig. 102(6), 1077-1082.
- Didon, L., Zwick, R.K., Chao, I.W., Walters, M.S., Wang, R., Hackett, N.R., et al. (2013). RFX3 Modulation of FOXJ1 regulation of cilia genes in the human airway epithelium. Respir. Res. 14(1), 70-70.
- El Zein, L., Ait-Lounis, A., Morle, L., Thomas, J., Chhin, B., Spassky, N., et al. (2009). RFX3 governs growth and beating efficiency of motile cilia in mouse and controls the expression of genes involved in human ciliopathies. J Cell Sci 122(Pt 17), 3180-3189.
- Gomperts, B.N., Gong-Cooper, X., and Hackett, B.P. (2004). Foxj1 regulates basal body anchoring to the cytoskeleton of ciliated pulmonary epithelial cells. J. Cell Sci. 117(Pt 8), 1329-1337.
- Gomperts, B.N., Kim, L.J., Flaherty, S.A., and Hackett, B.P. (2007). IL-13 Regulates Cilia Loss and foxj1 Expression in Human Airway Epithelium. Am. J. Respir. Cell Mol. Biol. 37(3), 339-346.
- Johnson, J.A., Watson, J.K., Nikolic, M.Z., and Rawlins, E.L. (2018). Fank1 and Jazf1 promote multiciliated cell differentiation in the mouse airway epithelium. Biol Open 7(4). bio033944.
- Milara, J., Armengot, M., Bañuls, P., Tenor, H., Beume, R., Artigues, E., et al. (2012). Roflumilast N-oxide, a PDE4 inhibitor, improves cilia motility and ciliated human bronchial epithelial cells compromised by cigarette smoke in vitro. Br. J. Pharmacol. 166(8), 2243-2262.
- Rompolas, P., Patel-King, R.S., and King, S.M. (2009). Schmidtea mediterranea: a model system for analysis of motile cilia. Methods Cell Biol. 93, 81-98.
- Stubbs, J.L., Oishi, I., Izpisua Belmonte, J.C., and Kintner, C. (2008). The forkhead protein Foxj1 specifies node-like cilia in Xenopus and zebrafish embryos. Nat. Genet. 40(12), 1454-1460.
- Vij, S., Rink, J.C., Ho, H.K., Babu, D., Eitel, M., Narasimhan, V., et al. (2012). Evolutionarily ancient association of the FoxJ1 transcription factor with the motile ciliogenic program. PLoS Genet. 8(11), e1003019. d
- You, Y., Huang, T., Richer, E.J., Schmidt, J.-E.H., Zabner, J., Borok, Z., et al. (2004). Role of f-box factor foxj1 in differentiation of ciliated airway epithelial cells. American Journal of Physiology-Lung Cellular and Molecular Physiology 286(4), L650-L657.
- Yu, X., Ng, C.P., Habacher, H., and Roy, S. (2008). Foxj1 transcription factors are master regulators of the motile ciliogenic program. Nat. Genet. 40(12), 1445-1453.
- Zhou, F., and Roy, S. (2015). SnapShot: Motile Cilia. Cell 162(1), 224-224 e221.